Pathway figure: New insights into the interplay between autophagy and oxidative and endoplasmic reticulum stress in neuronal cell death and survival
Paper: New insights into the interplay between autophagy and oxidative and endoplasmic reticulum stress in neuronal cell death and survival. Yahao Gao, et al. Front Cell Dev Biol. 2022;10:994037. PMC9524158, F1
Possible Homo sapiens genes, matched automatically to the figure's text: USP14, BAX, MYC
Possible Mus musculus genes, matched automatically to the figure's text: Usp14, Bax, cma, Myc

Caption: Relationship between autophagy and ROS. As a signaling molecule, ROS regulates autophagy by targeting ASK1, PINK1, KEAP1, ERK, and PI3K. In the presence of excessive ROS, ASK1 and JNK are activated to phosphorylate BCL-2 and increase the expression of BAX, thereby inducing autophagy. PINK1 activation can increase the level of PARK2, ubiquitinate BNIP3L, enhance the production of LC3, and thus induce autophagy. NRF2 is tightly regulated by KEAP1 and induces autophagy through the NRF2-HO-1-NQO1 pathway. When ERK is activated by ROS, autophagy is induced through the ERK-CREB-BNIP3-NIX signaling pathway. Conversely, autophagy suppresses ROS accumulation by eliminating damaged mitochondria via the CMA pathway. ROS regulates the expression of PI3K, and the downstream AKT protein induces autophagy through the AKT-PKB-FOXO3 pathway.
